# hsa-miR-378i

Organism: Homo sapiens
Source: miRTarBase
Content: experimentally tested microRNA to target interactions; genes are those of the organism named

Weak evidence from HITS-CLIP, PMID 19536157 (5):
- HIPK3 (homeodomain interacting protein kinase 3)
- RCC2 (regulator of chromosome condensation 2)
- WDR33 (WD repeat domain 33)
- DCTPP1 (dCTP pyrophosphatase 1)
- PPARGC1B (PPARG coactivator 1 beta)

Weak evidence from HITS-CLIP, PMID 23313552 (3):
- ACACA (acetyl-CoA carboxylase alpha)
- LGSN (lengsin, lens protein with glutamine synthetase domain)
- P4HB (prolyl 4-hydroxylase subunit beta)

Weak evidence from HITS-CLIP, PMID 23824327 (3):
- MYRF (myelin regulatory factor)
- TGFB2 (transforming growth factor beta 2)
- NDST1 (N-deacetylase and N-sulfotransferase 1)

Weak evidence from HITS-CLIP, PMID 27418678 (2):
IGDCC3 CELF4

Weak evidence from HITS-CLIP, PMID 28735896 (1):
- DPY19L3 (dpy-19 like C-mannosyltransferase 3)

Weak evidence from PAR-CLIP, PMID 20371350 (2):
CACNG8, WTAP

Weak evidence from PAR-CLIP, PMID 21572407 (2):
- AKT1 (AKT serine/threonine kinase 1)
- RAP1B (RAP1B, member of RAS oncogene family)

Weak evidence from PAR-CLIP, PMID 22012620 (7):
- ARGFX (arginine-fifty homeobox)
- ARL8B (ARF like GTPase 8B)
- CYP20A1 (cytochrome P450 family 20 subfamily A member 1)
- ESYT2 (extended synaptotagmin 2)
- HAUS3 (HAUS augmin like complex subunit 3)
- PRKD2 (protein kinase D2)
- SPA17 (sperm autoantigenic protein 17)

Weak evidence from PAR-CLIP, PMID 22291592 (1):
KCNJ6

Weak evidence from PAR-CLIP, PMID 23446348 (2):
TXNL1, VPS37B

Weak evidence from PAR-CLIP, PMID 23592263 (2):
- REST (RE1 silencing transcription factor)
- ZNF609 (zinc finger protein 609)

Weak evidence from PAR-CLIP, PMID 26701625 (2):
LMNB2, YY1

Weak evidence from PAR-CLIP, PMID 27292025 (2):
CAB39 RDH11
